MNXR183639: reaction in the MetaNetX namespace

Reaction: GFP (MNXM1101080) + Excited-blue-fluorescent-proteins (MNXM1101150) = BFP (MNXM1101110)
Not balanced or not checked.
Compounds:
- GFP (MNXM1101080; seedM:cpd36780)
- Excited-blue-fluorescent-proteins (MNXM1101150; seedM:cpd37097), C19H14Ca3N3O*4, charge 6, SMILES [*]CC1=C(NC(=O)CC2=CC=C([*])C=C2)N=CC(C2=CC=C([*])C=C2)=N1~[*](~[Ca+2])(~[Ca+2])~[Ca+2]
- BFP (MNXM1101110; seedM:cpd36891), C19H14Ca3N3O*4, charge 6, SMILES [*]CC1=C(NC(=O)CC2=CC=C([*])C=C2)N=CC(C2=CC=C([*])C=C2)=N1~[*](~[Ca+2])(~[Ca+2])~[Ca+2]

The same reaction in each source database:
- ModelSEED rxn40735: GFP + Excited-blue-fluorescent-proteins = BFP
